Hydrochlorothiazide
organism not stated, Comparative Toxicogenomics Database, MeSH D006852

Hydrochlorothiazide results in decreased activity of protein:
- SLC12A3 (PMID 21963515)

Interactions in context:
- Hydrochlorothiazide inhibits the reaction [SLC22A8 protein results in increased uptake of p-Aminohippuric Acid] (PMID 20924140)

Effects on cell and tissue processes:
- Hydrochlorothiazide promotes the reaction [Enalapril results in decreased regulation of blood pressure], in Cardiovascular System (PMID 2994984)
